Curated chemical-gene interactions, Comparative Toxicogenomics Database
Organism: Rattus norvegicus

The compound results in decreased expression of protein:
- Acta2, Timp1, Tnf (PMID 22063920)

The compound results in decreased phosphorylation of protein:
- Nfkbia, Rela, Smad3 (PMID 22063920)

The compound results in decreased expression of:
- Mmp2 (PMID 22063920)

Interactions in context:
- the compound inhibits the reaction [Ethanol results in increased expression of ACTA2 protein] (PMID 22063920)
- the compound inhibits the reaction [Ethanol results in increased expression of MMP2 protein] (PMID 22063920)
- the compound inhibits the reaction [Ethanol results in increased phosphorylation of NFKBIA protein] (PMID 22063920)
- the compound inhibits the reaction [Ethanol results in increased phosphorylation of RELA protein] (PMID 22063920)
- the compound binds to and results in decreased activity of SMAD3 protein (PMID 22063920)
- the compound inhibits the reaction [2-(4-(2-carboxyethyl)phenethylamino)-5'-N-ethylcarboxamidoadenosine binds to and results in increased activity of SMAD3 protein] (PMID 22063920)
- the compound inhibits the reaction [Ethanol results in increased phosphorylation of SMAD3 protein] (PMID 22063920)
- the compound promotes the reaction [5-amino-7-(2-phenylethyl)-2-(2-furyl)pyrazolo(4,3-e)-1,2,4-triazolo(1,5-c)pyrimidine binds to and results in decreased activity of SMAD3 protein] (PMID 22063920)
- the compound inhibits the reaction [Ethanol results in increased expression of TIMP1 protein] (PMID 22063920)
- the compound inhibits the reaction [Ethanol results in increased expression of TNF protein] (PMID 22063920)

Compound: 8-(4-methoxyphenyl)-4-oxo-4,6,7,8-tetrahydroimidazo(2,1-c)(1,2,4)triazine-3-carbohydrazide (MeSH C570019)
